MNXR197479: cyanidin 3-O-glucoside 5-O-glucosyltransferase (feruloyl-glucose)

Reaction: cyanidin 3-O-beta-D-glucoside (MNXM1371015) + 1-O-[(E)-feruloyl]-beta-D-glucose (MNXM13920) = cyanidin 3,5-di-O-beta-D-glucoside (MNXM1371151) + (E)-ferulate (MNXM573)
Mass and charge balanced.
Compounds:
- cyanidin 3-O-beta-D-glucoside (MNXM1371015; chebi:77857), C21H19O11, charge -1, SMILES [O-]C1=CC2=[O+]C(C3=CC(O)=C(O)C=C3)=C(O[C@@H]3O[C@H](CO)[C@@H](O)[C@H](O)[C@H]3O)C=C2C([O-])=C1
- 1-O-[(E)-feruloyl]-beta-D-glucose (MNXM13920; chebi:81321), C16H20O9, charge 0, SMILES COC1=CC(/C=C/C(=O)O[C@@H]2O[C@H](CO)[C@@H](O)[C@H](O)[C@H]2O)=CC=C1O
- cyanidin 3,5-di-O-beta-D-glucoside (MNXM1371151; chebi:71511), C27H30O16, charge 0, SMILES [O-]C1=CC2=[O+]C(C3=CC(O)=C(O)C=C3)=C(O[C@@H]3O[C@H](CO)[C@@H](O)[C@H](O)[C@H]3O)C=C2C(O[C@@H]2O[C@H](CO)[C@@H](O)[C@H](O)[C@H]2O)=C1
- (E)-ferulate (MNXM573; chebi:29749), C10H9O4, charge -1, SMILES COC1=CC(/C=C/C(=O)[O-])=CC=C1O
EC numbers: 2.4.1.299 (cyanidin 3-O-glucoside 5-O-glucosyltransferase (acyl-glucose))

The same reaction in each source database:
- MetaCyc RXN-14432 (cyanidin 3-O-glucoside 5-O-glucosyltransferase (feruloyl-glucose)): cyanidin-3-O-beta-D-glucoside + 1-O-feruloyl-beta-D-glucose => cyanidin 3,5-di-O-beta-D-glucoside + ferulate
